Candidate Homo sapiens genes, from OCR of the figure and alias matching: TNFRSF1A, TNFRSF1B, TNFRSF10A, TNFRSF10B, TNFRSF10C, TNFRSF10D, FAS, TNFSF10, FASN, CFLAR, TP53, TP63, TP73, CASP6, BCL2, BAX, BAK1

Caption: Apoptotic pathways in a normal cell. The extrinsic pathway is activated by the attachment of the extracellular ligand to death receptors (DRs). The intrinsic pathway is initiated by Bax/Bak incorporation into mitochondrial membrane followed by cytochrome c release which then along with Apaf–1 and procaspase-9 make apoptosome. Activation of the caspase 3 cascade of apoptosis takes place after apoptosome formation. (Key: TRAIL (TNF-related apoptosis-inducing ligand), cFLIP (cellular FLICE inhibitory proteins), tBid (Truncated bid), Bcl-2 (B-cell lymphoma protein 2), Bcl-xL (Bcl-2 homologue splice variants), Cyt C (Cytochrome), SMAC (Second mitochondrial activator of caspases), IAPs (Inhibitor of apoptosis proteins)
Paper: Apoptosis evasion via long non-coding RNAs in colorectal cancer. Muhammad Irfan, et al. Cancer Cell Int. 2022;22:280. PMC9461221, F1
Pathway figure: Apoptosis evasion via long non-coding RNAs in colorectal cancer
